Pathway figure: Metabolites involved in the biosynthetic pathway of G
Paper: Metabolic Profile of Scytalidium parasiticum-Ganoderma boninense Co-Cultures Revealed the Alkaloids, Flavonoids and Fatty Acids that Contribute to Anti-Ganoderma Activity. Rafidah Ahmad, et al. Molecules. 2020 Dec;25(24):5965. PMC7767070, F7
Text mining of the figure suggests these Homo sapiens genes: PAEP

Caption: Metabolites involved in the biosynthetic pathway of G. boninense–S. parasiticum interactions. Single arrows represent one-step enzymatic conversions, while dashed arrows represent multiple reactions.
